MNXR185982: reaction in the MetaNetX namespace

Reaction: menaquinone-4 + 3 Reduced flavin + 3 O2 = 3 Flavin + omega-carboxymenaquinone-4 + 4 H2O
Not balanced or not checked.
Compounds:
- menaquinone-4 (MNXM1371049; chebi:78277), C31H40O2, charge 0, SMILES CC(C)=CCC/C(C)=C/CC/C(C)=C/CC/C(C)=C/CC1=C(C)C(=O)C2=C(C=CC=C2)C1=O
- Reduced flavin (MNXM728242; seedM:cpd21035), C12H11N4O2*, charge 0, SMILES [*]N1C2=CC(C)=C(C)C=C2NC2C(=O)NC(=O)N=C21
- O2 (MNXM735438; chebi:15379), O2, charge 0, SMILES O=O
- Flavin (MNXM729101; seedM:cpd11630), C12H9N4O2*, charge 0, SMILES [*]N1C2=CC(C)=C(C)C=C2N=C2C(=O)NC(=O)N=C21
- omega-carboxymenaquinone-4 (MNXM819050; metacycM:CPD-21313), C31H37O4, charge -1, SMILES CC1=C(C/C=C(\C)CC/C=C(\C)CC/C=C(\C)CC/C=C(\C)C(=O)[O-])C(=O)C2=C(C=CC=C2)C1=O
- H2O (WATER; mnx:WATER), H2O, charge 0, SMILES [H]O[H]

The same reaction in each source database:
- ModelSEED rxn44885: 3 O2 + 3 Reduced flavin + MK-4 = 4 H2O + 4 H+ + 3 Flavin + omega-carboxymenaquinone-4
